MNXR144802: Unbranched, unsubstituted lipoteichoic acid synthesis

Reaction: Unbranched, unsubstituted lipoteichoic acid (MNXM22370) = 7.39e-05 Myristoyllipoteichoic acid (n=24), linked, unsubstituted (MNXM5827) + 7.3e-05 Palmitoyllipoteichoic acid (n=24), linked, unsubstituted (MNXM5882) + 7.22e-05 Stearoyllipoteichoic acid (n=24), linked, unsubstituted (MNXM5933)
Not balanced or not checked.

The same reaction in each source database:
- ModelSEED rxn12471 (Unbranched, unsubstituted lipoteichoic acid synthesis): 7.3e-05 Palmitoyllipoteichoic acid (n=24), linked, unsubstituted + 7.39e-05 Myristoyllipoteichoic acid (n=24), linked, unsubstituted + 7.22e-05 Stearoyllipoteichoic acid (n=24), linked, unsubstituted = Unbranched, unsubstituted lipoteichoic acid
